MNXR99838: G1m7masnC endoplasmic reticulum to Golgi transport

Reaction: Glucosyl-(alpha-D-mannosyl)7-beta-D-mannosyl-diacetylchitobiosyl-L-asparagine, isoform B (protein) [side 1] = Glucosyl-(alpha-D-mannosyl)7-beta-D-mannosyl-diacetylchitobiosyl-L-asparagine, isoform B (protein) [side 2]
Mass and charge balanced. Transport between compartments.
Compounds:
- Glucosyl-(alpha-D-mannosyl)7-beta-D-mannosyl-diacetylchitobiosyl-L-asparagine, isoform B (protein) (MNXM7384; biggM:g1m7masnB)

The same reaction in each source database:
- BiGG G1M7MASNBterg (G1m7masnC endoplasmic reticulum to Golgi transport): Glucosyl-(alpha-D-mannosyl)7-beta-D-mannosyl-diacetylchitobiosyl-L-asparagine, isoform B (protein) [Golgi] = Glucosyl-(alpha-D-mannosyl)7-beta-D-mannosyl-diacetylchitobiosyl-L-asparagine, isoform B (protein) [endoplasmic reticulum]
